CCRL2
Organism: Homo sapiens
Protein name: C-C chemokine receptor-like 2

Ligands in cell-cell communication lists:
- CCL19 (C-C motif chemokine 19): listed by Baccin 2019 (via LIANA), CellPhoneDB (via LIANA), CellPhoneDB v5, CellTalkDB, Cellinker (via LIANA), ConnectomeDB2025, Guide to Pharmacology (via LIANA), ICELLNET (via LIANA), ICELLNET v2, LIANA consensus, LRdb, NicheNet v1, NicheNet v2, OmniPath ligrecextra, Pavlicev 2017, Ramilowski 2015, connectomeDB2020, iTALK; Signaling by Chemokines; ligand-receptor; Chemokine: CC; secreted ligand; literature supported; stimulation; cytokine; PMID 22633458, 20002784
- RARRES2 (Retinoic acid receptor responder protein 2): listed by Baccin 2019 (via LIANA), CellPhoneDB v5, CellTalkDB, Cellinker (via LIANA), ConnectomeDB2025, EMBRACE (via LIANA), ICELLNET v2, LIANA consensus, LRdb, NicheNet v2, OmniPath ligrecextra, Ramilowski 2015, connectomeDB2020, iTALK; Signaling by Retinoid acid; ligand-receptor; Chemokine: CC; secreted ligand; literature supported; PMID 14675762, 18794339, 27716822
- CCL5 (C-C motif chemokine 5): listed by CellTalkDB, ConnectomeDB2025, LIANA consensus, OmniPath ligrecextra; PMID 18397265, 21056554